Relations of Homo sapiens BTBD3-AS1 in Comparative Toxicogenomics Database, through Pathway Commons

BTBD3-AS1 is affected by gold molecular entity [PMID 34973136]; silicon dioxide [PMID 34973136].